Coenzyme A biosynthesis in Hyperthermus butylicus (strain DSM 5456 / JCM 9403 / PLM1-5)

Class: Cofactor biosynthesis

Member: GTP-dependent dephospho-CoA kinase, gene Hbut_0437, UniProt A2BJZ2, EC 2.7.1.237
  3'-dephospho-CoA + GTP = GDP + CoA + H(+) [RHEA:61156]
  Evidence for the pathway: by sequence model
Member: 3-methyl-2-oxobutanoate hydroxymethyltransferase, gene panB (Hbut_1523), UniProt A2BMY4, EC 2.1.2.11
  (6R)-5,10-methylene-5,6,7,8-tetrahydrofolate + 3-methyl-2-oxobutanoate + H2O = 2-dehydropantoate + (6S)-5,6,7,8-tetrahydrofolate [RHEA:11824]
  Cofactors: Mg(2+)
  Location: Cytoplasm
  Function: Catalyzes the reversible reaction in which hydroxymethyl group from 5,10-methylenetetrahydrofolate is transferred onto alpha-ketoisovalerate to form ketopantoate.
  Evidence for the pathway: by sequence model
